INSR (Homo sapiens): relations recorded in Comparative Toxicogenomics Database
Pathway Commons computed the links between genes from records about chemicals. Many just mean that two genes share a chemical or a treatment in the cited papers.

INSR controls expression of BCL2L1; EGR3 [PMID 29330302]; FHL2 [PMID 29330302]; HK2 [PMID 29330302]; ITGA6 [PMID 29330302]; PCK2 [PMID 29330302].
INSR has its expression controlled by IGF1 [PMID 21664031]; IGF2 [PMID 21664031]; INS [PMID 21664031, 26364587].
INSR has its state changed by CXCL8 [PMID 25435355, 28238931]; FANCA [PMID 22482891]; FANCC [PMID 22482891]; HSPA1A [PMID 25435355, 31730894]; INS [PMID 2542339, 3166375, 23576437]; IRS2; PARP1 [PMID 21031461, 25536389].
INSR is affected by (+)-catechin [PMID 24262486]; 2-palmitoylglycerol [PMID 37199045]; 6-chloro-2,3,4,9-tetrahydro-1H-carbazole-1-carboxamide [PMID 25536389]; AICA ribonucleotide [PMID 15694368]; AP20187; AP21967; Aflatoxin B2 alpha [PMID 30157460]; Arsenic [PMID 24675094, 33736254]; CH-223191 [PMID 29704546]; Copper [PMID 30911355]; Glucose [PMID 7826318, 21031461, 24262486]; Manganese [PMID 2542339]; N(alpha)-methyl-L-tryptophan [PMID 31054353]; N-acetyl-L-cysteine [PMID 22917016]; N-methyl-4-phenylpyridinium [PMID 26364587]; NAD [PMID 25536389]; Polylysine [PMID 2542339]; Resveratrol [PMID 22917016, 25808216]; Rosiglitazone [PMID 22917016, 25796170, 31270305]; aflatoxin B1 [PMID 20106945, 30157460]; all-trans-retinoic acid [PMID 23830798]; anthra[1,9-cd]pyrazol-6(2H)-one [PMID 24349194, 29793316]; aristolochic acid A [PMID 33212167]; benzo[a]pyrene [PMID 15894712, 17879257, 25435355, 27901495, 30157460, 32234424]; benzo[a]pyrene diol epoxide I [PMID 20382639].
INSR is affected by benzo[e]pyrene [PMID 30157460]; bis(2-ethylhexyl) phthalate [PMID 21911000, 28025108, 35460826]; bisphenol A [PMID 22142692, 23376180, 23424204, 24349194, 29793316, 31551937 and 3 more]; caffeine [PMID 35688186]; carbamazepine [PMID 24752500]; chelator [PMID 30911355]; curcumin [PMID 29793316]; cyclosporin A [PMID 20106945, 25562108]; diclofenac [PMID 24752500]; dioxygen [PMID 26516004]; dipyridamole [PMID 15694368]; doxorubicin [PMID 29803840]; hexachlorobenzene [PMID 16237195, 19879930]; hexadecanoic acid [PMID 33736254]; hydrogen peroxide [PMID 22482891]; magnesium atom [PMID 2542339]; metformin [PMID 21664031, 26835874]; methamphetamine [PMID 31270305]; methapyrilene [PMID 30157460]; methotrexate [PMID 17400583]; methylglyoxal [PMID 22917016]; nickel atom [PMID 24768652]; oleic acid [PMID 25536389]; paracetamol [PMID 21420995, 29067470]; phenytoin [PMID 14741686].
INSR is affected by potassium chromate [PMID 22714537]; progesterone [PMID 20864642]; quercitrin [PMID 25193878]; sodium arsenite [PMID 20043101, 24535192, 28589171, 29526746, 34118311]; streptozocin [PMID 25808216]; sulfasalazine [PMID 15564333]; testosterone [PMID 17162844]; tributylstannane [PMID 28011154]; urethane [PMID 28818685]; valproic acid [PMID 17963808, 24935251, 25979313].
INSR is in a complex with IGF1R.